Reaction: pyruvate:ubiquinone oxidoreductase
KEGG reaction R03145

Equation:
Pyruvate + Ubiquinone + H2O <=> Acetate + Ubiquinol + CO2

Compounds:
* H2O (C00001, H2O)
* CO2 (C00011, CO2)
* Pyruvate (C00022, C3H4O3)
* Acetate (C00033, C2H4O2)
* Ubiquinol (C00390, C14H20O4(C5H8)n)
* Ubiquinone (C00399, C14H18O4(C5H8)n)

Substrate-product pairs:
* Ubiquinol / Ubiquinone (RC00061)
* Pyruvate / Acetate (RC00860)

Pathways:
* Pyruvate metabolism (map00620)
* Metabolic pathways (map01100)

Enzymes:
* pyruvate dehydrogenase (quinone) (EC 1.2.5.1)

Orthologs:
* pyruvate dehydrogenase (quinone) (poxB, K00156): E. coli poxB

Comment:
* previously called pyruvate:ferricytochrome-b1 oxidoreductase (ec 1.2.2.2)
* ubiquinol is re-oxidized by ferricytochrome in respiratory chain
